MNXR115666: acyl-CoA dehydrogenase (NADP(+))

Reaction: a 2-enoyl-CoA + NADPH = NADP(+) + an acyl-CoA
Not balanced or not checked.
EC numbers: 1.3.1.8 (acyl-CoA dehydrogenase (NADP(+)))

The same reaction in each source database:
- MetaCyc ACYL-COA-DEHYDROGENASE-NADP+-RXN: an acyl-CoA + NADP+ <= a 2-enoyl-CoA + NADPH + H+
